A pathway in Homo sapiens.

Interactions (the order is not curated; it follows the arrows of the diagram):
1. RPH3A binds (NRXN2, NRXN1, NRXN3)
2. (NRXN2, NRXN1, NRXN3) binds (NLGN2, NLGN1, NLGN3, NLGN4X)
3. (NLGN2, NLGN1, NLGN3, NLGN4X) binds ARC complex (DLG2:DLGAP1:DLG1:ARC complex)
4. ARC - NMDAR complex (SHANK (SHANK1):GRM1:STX1A:GRIN1:GRIN2A:GRIN2B:GRIN2C:GRIN2D:HOMER1:DLG1:DLG2:DLGAP1:CAMK2B:CAMK2G:CAMK2A:CAMK2D complex) binds RYR2
5. ARC stimulates (MAPK3, MAPK1)
6. ARC [nucleus] drives transcription or translation of ARC [nucleus] (stimulated by (MAPK3, MAPK1))
7. ARC [nucleus] -> ARC
8. ARC [nucleus] binds FMR1:CYFIP1 complex
9. (CAMK2A, CAMK2B, CAMK2G, CAMK2D) drives transcription or translation of (CAMK2G, CAMK2B, CAMK2A, CAMK2D) (stimulated by CYFIP1)

Also drawn, without a connecting line: Ca²⁺ [vesicle]

Genes and proteins (33): DLG2, DLGAP1, TJP1, SHANK1, GRM1, STX1A, FMR1, GRIN1, GRIN2A, GRIN2B, GRIN2C, GRIN2D, NRXN2, NLGN2, MAPK3, CAMK2A, CAMK2B, CAMK2G, NRXN1, NLGN1, DLG1, NRXN3, ARC, RYR2, NLGN3, NLGN4X, RPH3A, MAPK1, CYFIP1, CAMK2D, SYNGAP1, HOMER1, YWHAG

Metabolites: Ca²⁺

Pathway name: Disruption of postsynaptic signaling by CNV
Homo sapiens pathway, WikiPathways WP4875
Classified as: autism spectrum disorder; signaling pathway; neuron; schizophrenia

This pathway describes the disruption of postsynaptic signaling due to missing genes caused by copy  number variations (CNVs).

Diagram labels: presynaptic membrane; synaptic cleft; ERK; postsynaptic terminal; cytoskeleton; binds to for transport; nucleus; Schizophrenia (de novo); Schizophrenia (other studies); Autism
References:
- Kirov G et al. (2012) De novo CNV analysis implicates specific abnormalities of postsynaptic signalling complexes in the pathogenesis of schizophrenia. Mol Psychiatry. PMID 22083728